Reaction: NH4(+) (MNXM729302) + a 2-oxo acid + H2O2 (MNXM732620) = O2 (MNXM735438) + alpha-Amino acid (MNXM735846) + H2O (WATER)
Not balanced or not checked.

The same reaction in each source database:
- KEGG: alpha-Amino acid + H2O + Oxygen <=> 2-Oxo acid + Ammonia + Hydrogen peroxide

Names: D-aspartate oxidase; L-amino-acid oxidase; D-amino-acid oxidase; D-glutamate oxidase
EC numbers: 1.4.3.1 (D-aspartate oxidase); 1.4.3.2 (L-amino-acid oxidase); 1.4.3.3 (D-amino-acid oxidase); 1.4.3.7 (D-glutamate oxidase)
Source identifiers: KEGG R06124
MetaNetX MNXR149434
